Relations of Homo sapiens ZHX3 in Comparative Toxicogenomics Database, through Pathway Commons
This database curates links between chemicals and genes. Its gene-to-gene pairs are inferred by rule, often only because both genes are linked to the same chemical, so the cited papers may not show a direct effect.

ZHX3 has its expression controlled by INS [PMID 28628672].
ZHX3 has its state changed by ABCC1 [PMID 12018890, 23052202, 26598702]; AQP9 [PMID 15336539, 16968895, 19100828, 23563754, 25953102, 26598702]; CSF3 [PMID 22940758, 26598702]; SLC2A1 [PMID 17064664, 26598702].
ZHX3 is affected by (-)-epigallocatechin 3-gallate [PMID 22079256]; 3-isobutyl-1-methyl-7H-xanthine [PMID 28628672]; Arsenic [PMID 30746931]; Arsenic Trioxide [PMID 26598702]; CGP 52608 [PMID 28238834]; Copper [PMID 24690739]; FR900359 [PMID 37730182]; N(alpha)-methyl-L-tryptophan [PMID 31054353]; acrolein [PMID 32699268]; all-trans-retinoic acid [PMID 33167477]; alpha-pinene [PMID 32699268]; benzo[a]pyrene [PMID 20064835, 26238291, 27901495]; bisphenol A [PMID 28628672]; caffeine [PMID 35688186]; crotonaldehyde [PMID 20471460]; cyclosporin A [PMID 20106945]; dexamethasone [PMID 28628672]; dicrotophos [PMID 28302478]; disulfiram [PMID 24690739]; doxorubicin [PMID 29803840]; indometacin [PMID 28628672]; methotrexate [PMID 17400583]; niclosamide [PMID 36318118]; ozone [PMID 32699268]; potassium chromate [PMID 22079256].
ZHX3 is affected by sodium arsenite [PMID 28595984, 29301061, 34032870]; temozolomide [PMID 31758290]; valproic acid [PMID 17292431, 23179753, 25979313]; volatile organic compound [PMID 32699268].
ZHX3 is in a complex with RORA.